Organism: Leptospira borgpetersenii serovar Hardjo-bovis (strain JB197)

Sub-pathway: D-glycero-alpha-D-manno-heptose 7-phosphate and D-glycero-beta-D-manno-heptose 7-phosphate from sedoheptulose 7-phosphate
Step 1 of 1: Phosphoheptose isomerase, gene gmhA (LBJ_1916), UniProt Q04RN4, EC 5.3.1.28
  2 D-sedoheptulose 7-phosphate = D-glycero-alpha-D-manno-heptose 7-phosphate + D-glycero-beta-D-manno-heptose 7-phosphate [RHEA:27489]
  Cofactors: Zn(2+)
  Location: Cytoplasm
  Function: Catalyzes the isomerization of sedoheptulose 7-phosphate in D-glycero-D-manno-heptose 7-phosphate.
  Evidence for the pathway: by sequence model

Pathway: D-glycero-D-manno-heptose 7-phosphate biosynthesis (carbohydrate biosynthesis) in Leptospira borgpetersenii serovar Hardjo-bovis (strain JB197).
